# Ugt2b5, UDP glucuronosyltransferase 2 family, polypeptide B5 (Mus musculus)

Lipid-related gene in the LIPID MAPS Proteome Database (LMP002262). Gene ID 22238. UniProt Q3UWB9.

Synonyms: AI118071; M-1; Udpgt-3; Udpgt2b5; Ugt2b17
Map Location: 5 E1 5
GO function: transferase activity, transferring hexosyl groups (IEA)
GO component: mitochondrial inner membrane (IDA)
Domains: UDP-glucuronosyl/UDP-glucosyltransferase